ETFB (electron transfer flavoprotein subunit beta)
Homo sapiens, PhosphoSitePlus regulatory sites

Protein type: Mitochondrial; Oxidoreductase
UniProt: P38117

Modified sites with a known effect (4):
- K200 dimethylation: ATLPNIMkAKKKKIE | domain ETF | function: enzymatic activity, inhibited | note: inhibitory effect on the transfer of electrons | PMID 25416781
- K200 trimethylation: ATLPNIMkAKKKKIE | domain ETF | function: enzymatic activity, inhibited | note: inhibitory effect on the transfer of electrons | PMID 25416781
- K203 dimethylation: PNIMKAKkKKIEVIK | domain ETF | function: enzymatic activity, inhibited | note: inhibitory effect on the transfer of electrons | PMID 25416781
- K203 trimethylation: PNIMKAKkKKIEVIK | domain ETF | function: enzymatic activity, inhibited | note: inhibitory effect on the transfer of electrons | PMID 25416781
